One subsystem of OptFlux repository model iOD907, a genome-scale metabolic model of Kluyveromyces lactis NRRL Y-1140: 1 reaction and 2 genes.

reaction | equation | compartment | EC | gene rule | PMID
R00945 C3 (5,10-Methylenetetrahydrofolate+Glycine+H2O<=>Tetrahydrofolate+L-Serine) | C00001 H2O + C00143 5,10-Methylenetetrahydrofolate + C00037 Glycine ⇌ C00065 L-Serine + C00101 Tetrahydrofolate | cytoplasmic | 2.1.2.1 | SHM1_KLLA0F01210g or SHM2_KLULA_KLLA0F08921g | -

Subsystem: Cyanoamino acid metabolism and Glycine, serine and threonine metabolism and Glyoxylate and dicarboxylate metabolism and Methane metabolism and One carbon pool by folate